Hnrnph2 (MGI:MGI:1201779)
Organism: Mus musculus
Type: Gene Ontology causal activity model

Other statements:
- Hnrnph2 (part of ribonucleoprotein complex) [PMID 18809582]